Relations of Homo sapiens PLK5 in Comparative Toxicogenomics Database, through Pathway Commons

PLK5 is affected by Arsenic [PMID 36861143]; Licochalcone B [PMID 33647349]; benzo[a]pyrene [PMID 27901495]; bisphenol A [PMID 31601247]; valproic acid [PMID 29154799].